Methylprednisolone
Rattus norvegicus, Comparative Toxicogenomics Database, MeSH D008775

Methylprednisolone results in increased expression of protein:
- Ddit4, Fbxo32, Foxo1, Trim63 (PMID 21931329)
- Pparg (PMID 37659742)

Methylprednisolone results in increased activity of protein:
- Cat, Gpx1, Sod2 (PMID 1942778)
- Ren (PMID 235222)

Methylprednisolone results in decreased phosphorylation of protein:
- Akt1 (PMID 15187100)
- Mapk1 (PMID 12904460)

Methylprednisolone results in increased secretion of protein:
- Alpl (PMID 30291735)
- Gip (PMID 6753106)

Methylprednisolone results in decreased expression of mRNA:
- Bglap, Runx2 (PMID 37659742)

Methylprednisolone results in decreased expression of protein:
- Bglap, Runx2 (PMID 37659742)

Methylprednisolone results in increased expression of mRNA:
- Fabp4, Pparg (PMID 37659742)

Methylprednisolone results in decreased secretion of protein:
- Bglap (PMID 30291735)

Methylprednisolone results in decreased activity of protein:
- Cat (PMID 30291735)

Methylprednisolone results in decreased expression of protein modified form:
- Mapk1 (PMID 12904460)

Interactions in context:
- naringin inhibits the reaction [Methylprednisolone results in decreased phosphorylation of AKT1 protein] (PMID 30878453)
- Alendronate inhibits the reaction [Methylprednisolone results in increased secretion of ALPL protein] (PMID 30291735)
- Nebivolol promotes the reaction [Alendronate inhibits the reaction [Methylprednisolone results in increased secretion of ALPL protein]] (PMID 30291735)
- Methylprednisolone inhibits the reaction [Bleomycin results in increased expression of BAX mRNA] (PMID 26093215)
- Methylprednisolone inhibits the reaction [Hydrogen Peroxide affects the expression of BAX mRNA] (PMID 17570061)
- Methylprednisolone inhibits the reaction [Hydrogen Peroxide affects the expression of BAX protein] (PMID 17570061)
- Methylprednisolone inhibits the reaction [Hydrogen Peroxide affects the expression of BCL2 mRNA] (PMID 17570061)
- Methylprednisolone inhibits the reaction [Hydrogen Peroxide affects the expression of BCL2 protein] (PMID 17570061)
- bisphenol A diglycidyl ether inhibits the reaction [Methylprednisolone results in decreased expression of BGLAP mRNA] (PMID 37659742)
- bisphenol A diglycidyl ether inhibits the reaction [Methylprednisolone results in decreased expression of BGLAP protein] (PMID 37659742)
- Methylprednisolone inhibits the reaction [bisphenol A diglycidyl ether results in increased expression of BGLAP mRNA] (PMID 37659742)
- Methylprednisolone inhibits the reaction [bisphenol A diglycidyl ether results in increased expression of BGLAP protein] (PMID 37659742)
- [Nebivolol co-treated with Alendronate] inhibits the reaction [Methylprednisolone results in decreased secretion of BGLAP protein] (PMID 30291735)
- Methylprednisolone inhibits the reaction [Hydrogen Peroxide results in increased expression of CAPN2 protein] (PMID 17570061)
- Methylprednisolone inhibits the reaction [Hydrogen Peroxide results in increased cleavage of and results in increased activity of CASP3 protein] (PMID 17570061)
- Alendronate inhibits the reaction [Methylprednisolone results in decreased activity of CAT protein] (PMID 30291735)
- [Methylprednisolone co-treated with Puromycin Aminonucleoside] results in increased activity of CAT protein (PMID 1942778)
- Nebivolol promotes the reaction [Alendronate inhibits the reaction [Methylprednisolone results in decreased activity of CAT protein]] (PMID 30291735)
- Methylprednisolone inhibits the reaction [Bleomycin results in increased expression of COL1A1 mRNA] (PMID 26093215)
- Methylprednisolone inhibits the reaction [Puromycin Aminonucleoside results in increased expression of COL4A1 mRNA] (PMID 1762292)
- Methylprednisolone inhibits the reaction [Isoproterenol results in increased expression of CTSD mRNA] (PMID 894732)
- Methylprednisolone inhibits the reaction [Bleomycin results in increased expression of CXCL8 mRNA] (PMID 26093215)
- Testosterone inhibits the reaction [Methylprednisolone results in increased expression of DDIT4 protein] (PMID 21931329)
- Methylprednisolone inhibits the reaction [Puromycin Aminonucleoside results in increased expression of EDN1 mRNA] (PMID 7756592)
- Methylprednisolone inhibits the reaction [Puromycin Aminonucleoside results in increased expression of EDNRB mRNA] (PMID 7756592)
- bisphenol A diglycidyl ether inhibits the reaction [Methylprednisolone results in increased expression of FABP4 mRNA] (PMID 37659742)
- Testosterone inhibits the reaction [Methylprednisolone results in increased expression of FBXO32 protein] (PMID 21931329)
- echinacoside inhibits the reaction [Methylprednisolone results in increased expression of FOXO1 protein] (PMID 38336255)
- Testosterone inhibits the reaction [Methylprednisolone results in increased expression of FOXO1 protein] (PMID 21931329)
- [Methylprednisolone co-treated with Puromycin Aminonucleoside] results in increased activity of GPX1 protein (PMID 1942778)
- Methylprednisolone inhibits the reaction [Bleomycin results in increased expression of HMOX1 mRNA] (PMID 26093215)
- Methylprednisolone inhibits the reaction [Bleomycin results in increased expression of IL1B mRNA] (PMID 26093215)
- Methylprednisolone inhibits the reaction [Bleomycin results in increased expression of IL6 mRNA] (PMID 26093215)
- Methylprednisolone inhibits the reaction [Puromycin Aminonucleoside results in increased expression of LAMB1 mRNA] (PMID 1762292)
- Methylprednisolone inhibits the reaction [Puromycin Aminonucleoside results in increased expression of LAMB2 mRNA] (PMID 1762292)
- cobaltous chloride inhibits the reaction [Methylprednisolone results in decreased expression of MAPK1 protein modified form] (PMID 12904460)
- cobaltous chloride inhibits the reaction [Methylprednisolone results in decreased phosphorylation of MAPK1 protein] (PMID 12904460)
- Methylprednisolone inhibits the reaction [Bleomycin results in increased expression of MPO protein] (PMID 26093215)
- Methylprednisolone inhibits the reaction [Bleomycin results in increased expression of MUC5AC mRNA] (PMID 26093215)
- Methylprednisolone inhibits the reaction [Bleomycin results in decreased expression of NFE2L2 mRNA] (PMID 26093215)
- Methylprednisolone inhibits the reaction [Bleomycin results in increased expression of NFKB1 mRNA] (PMID 26093215)
- Methylprednisolone inhibits the reaction [Lipopolysaccharides results in increased expression of NOS2 mRNA] (PMID 22422321)
- bisphenol A diglycidyl ether inhibits the reaction [Methylprednisolone results in increased expression of PPARG mRNA] (PMID 37659742)
- bisphenol A diglycidyl ether inhibits the reaction [Methylprednisolone results in increased expression of PPARG protein] (PMID 37659742)
- Methylprednisolone inhibits the reaction [bisphenol A diglycidyl ether results in decreased expression of PPARG mRNA] (PMID 37659742)
- Methylprednisolone inhibits the reaction [bisphenol A diglycidyl ether results in decreased expression of PPARG protein] (PMID 37659742)
- Sodium Chloride inhibits the reaction [Methylprednisolone results in increased activity of REN protein] (PMID 235222)
- bisphenol A diglycidyl ether inhibits the reaction [Methylprednisolone results in decreased expression of RUNX2 mRNA] (PMID 37659742)
- bisphenol A diglycidyl ether inhibits the reaction [Methylprednisolone results in decreased expression of RUNX2 protein] (PMID 37659742)
- Methylprednisolone inhibits the reaction [bisphenol A diglycidyl ether results in increased expression of RUNX2 protein] (PMID 37659742)
- [Methylprednisolone co-treated with Puromycin Aminonucleoside] results in increased activity of SOD2 protein (PMID 1942778)
- Methylprednisolone inhibits the reaction [Bleomycin results in increased expression of TGFB1 mRNA] (PMID 26093215)
- Methylprednisolone inhibits the reaction [Bleomycin results in increased expression of TNF mRNA] (PMID 26093215)
- Methylprednisolone inhibits the reaction [Puromycin Aminonucleoside results in increased expression of TNF mRNA] (PMID 8384958)
- Testosterone inhibits the reaction [Methylprednisolone results in increased expression of TRIM63 protein] (PMID 21931329)

Effects on cell and tissue processes:
- Alendronate inhibits the reaction [Methylprednisolone results in increased 4-hydroxyproline biosynthetic process], in Femur (PMID 30291735)
- Methylprednisolone results in increased 4-hydroxyproline biosynthetic process, in Femur (PMID 30291735)
- Nebivolol promotes the reaction [Alendronate inhibits the reaction [Methylprednisolone results in increased 4-hydroxyproline biosynthetic process]], in Femur (PMID 30291735)
- bisphenol A diglycidyl ether inhibits the reaction [Methylprednisolone results in increased adipose tissue development], in Bone Marrow (PMID 37659742)
- Methylprednisolone results in increased adipose tissue development, in Bone Marrow (PMID 37659742)
- Methylprednisolone results in increased apoptotic DNA fragmentation, in Thymocytes, Cells, Cultured (PMID 1649056)
- Methylprednisolone results in increased apoptotic DNA fragmentation, in Thymocytes (PMID 2543382)
- Spermine inhibits the reaction [Methylprednisolone results in increased apoptotic DNA fragmentation], in Thymocytes, Cells, Cultured (PMID 1649056)
- Tetrachlorodibenzodioxin inhibits the reaction [Methylprednisolone results in increased apoptotic DNA fragmentation], in Thymocytes (PMID 2543382)
- [bisphenol A diglycidyl ether co-treated with Methylprednisolone] affects bone resorption, in Femur (PMID 37659742)
- [[bisphenol A diglycidyl ether co-treated with Methylprednisolone] affects bone resorption] which results in increased abundance of collagen type I trimeric cross-linked peptide, in Femur (PMID 37659742)
- Methylprednisolone affects bone resorption, in Femur (PMID 37659742)
- [Methylprednisolone affects bone resorption] which results in increased abundance of collagen type I trimeric cross-linked peptide, in Femur (PMID 37659742)
- Alendronate inhibits the reaction [Methylprednisolone results in decreased calcium ion homeostasis], in Serum (PMID 30291735)
- Alendronate inhibits the reaction [[Methylprednisolone results in decreased calcium ion homeostasis] which results in increased abundance of Calcium], in Serum (PMID 30291735)
- Methylprednisolone results in decreased calcium ion homeostasis, in Serum (PMID 30291735)
- [Methylprednisolone results in decreased calcium ion homeostasis] which results in increased abundance of Calcium, in Serum (PMID 30291735)
- Nebivolol promotes the reaction [Alendronate inhibits the reaction [Methylprednisolone results in decreased calcium ion homeostasis]], in Serum (PMID 30291735)
- Nebivolol promotes the reaction [Alendronate inhibits the reaction [[Methylprednisolone results in decreased calcium ion homeostasis] which results in increased abundance of Calcium]], in Serum (PMID 30291735)
- Methylprednisolone results in increased calcium-mediated signaling, in Thymocytes, Cells, Cultured (PMID 1649056)
- Methylprednisolone results in increased cell death, in Thymocytes, Cells, Cultured (PMID 1649056)
- Spermine inhibits the reaction [Methylprednisolone results in increased cell death], in Thymocytes, Cells, Cultured (PMID 1649056)
- Methylprednisolone inhibits the reaction [[Paraquat results in increased collagen fibril organization] which results in increased abundance of Hydroxyproline], in Lung (PMID 28116923)
- bisphenol A diglycidyl ether inhibits the reaction [Methylprednisolone results in increased fat cell proliferation], in Adipocytes (PMID 37659742)
- Methylprednisolone inhibits the reaction [bisphenol A diglycidyl ether results in decreased fat cell proliferation], in Adipocytes (PMID 37659742)
- Methylprednisolone results in increased fat cell proliferation, in Adipocytes (PMID 37659742)
- [bisphenol A diglycidyl ether co-treated with Methylprednisolone] affects glucose metabolic process, in Serum (PMID 37659742)
- [[bisphenol A diglycidyl ether co-treated with Methylprednisolone] affects glucose metabolic process] which results in increased abundance of Glucose, in Serum (PMID 37659742)
- Methylprednisolone affects glucose metabolic process, in Serum (PMID 37659742)
- [Methylprednisolone affects glucose metabolic process] which results in increased abundance of Glucose, in Serum (PMID 37659742)
- Methylprednisolone inhibits the reaction [Bleomycin affects glutathione metabolic process], in Lung (PMID 26093215)
- Methylprednisolone inhibits the reaction [[Bleomycin affects glutathione metabolic process] which results in decreased abundance of Glutathione], in Lung (PMID 26093215)
- Methylprednisolone results in increased glutathione metabolic process, in Femur (PMID 30291735)
- [Methylprednisolone results in increased glutathione metabolic process] which results in decreased abundance of Glutathione, in Femur (PMID 30291735)
- [Nebivolol co-treated with Alendronate] inhibits the reaction [Methylprednisolone results in increased glutathione metabolic process], in Femur (PMID 30291735)
- [Nebivolol co-treated with Alendronate] inhibits the reaction [[Methylprednisolone results in increased glutathione metabolic process] which results in decreased abundance of Glutathione], in Femur (PMID 30291735)
- Alendronate inhibits the reaction [Methylprednisolone results in increased lipid oxidation], in Femur (PMID 30291735)
- Alendronate inhibits the reaction [[Methylprednisolone results in increased lipid oxidation] which results in increased abundance of Malondialdehyde], in Femur (PMID 30291735)
- Methylprednisolone inhibits the reaction [Bleomycin results in increased lipid oxidation], in Lung (PMID 26093215)
- Methylprednisolone results in increased lipid oxidation, in Femur (PMID 30291735)
- [Methylprednisolone results in increased lipid oxidation] which results in increased abundance of Malondialdehyde, in Femur (PMID 30291735)
- Nebivolol promotes the reaction [Alendronate inhibits the reaction [Methylprednisolone results in increased lipid oxidation]], in Femur (PMID 30291735)
- Nebivolol promotes the reaction [Alendronate inhibits the reaction [[Methylprednisolone results in increased lipid oxidation] which results in increased abundance of Malondialdehyde]], in Femur (PMID 30291735)
- [Methylprednisolone co-treated with Riluzole] results in decreased membrane lipid catabolic process, in Spinal Cord, Synaptosomes (PMID 10869502)
- Methylprednisolone results in decreased membrane lipid catabolic process, in Spinal Cord, Synaptosomes (PMID 10869502)
- [Azathioprine co-treated with Methylprednisolone] results in decreased mitotic cell cycle, in Hepatocytes (PMID 3341550)
- Alendronate inhibits the reaction [Methylprednisolone results in increased negative regulation of glutathione peroxidase activity], in Femur (PMID 30291735)
- Methylprednisolone results in increased negative regulation of glutathione peroxidase activity, in Femur (PMID 30291735)
- Nebivolol promotes the reaction [Alendronate inhibits the reaction [Methylprednisolone results in increased negative regulation of glutathione peroxidase activity]], in Femur (PMID 30291735)
- [Cisplatin results in increased negative regulation of intestinal absorption] which results in decreased uptake of Methylprednisolone, in Duodenum (PMID 33965372)
- [Cisplatin results in increased negative regulation of intestinal absorption] which results in decreased uptake of Methylprednisolone, in Jejunum (PMID 33965372)
- Verapamil inhibits the reaction [[Cisplatin results in increased negative regulation of intestinal absorption] which results in decreased uptake of Methylprednisolone], in Duodenum (PMID 33965372)
- Verapamil inhibits the reaction [[Cisplatin results in increased negative regulation of intestinal absorption] which results in decreased uptake of Methylprednisolone], in Jejunum (PMID 33965372)
- Methylprednisolone results in increased negative regulation of superoxide dismutase activity, in Femur (PMID 30291735)
- [Nebivolol co-treated with Alendronate] inhibits the reaction [Methylprednisolone results in increased negative regulation of superoxide dismutase activity], in Femur (PMID 30291735)
- Methylprednisolone results in decreased ossification, in Femur (PMID 30878453)
- naringin inhibits the reaction [Methylprednisolone results in decreased ossification], in Femur (PMID 30878453)
- Methylprednisolone results in decreased phosphate ion homeostasis, in Serum (PMID 30291735)
- [Methylprednisolone results in decreased phosphate ion homeostasis] which results in decreased abundance of Phosphorus, in Serum (PMID 30291735)
- [Nebivolol co-treated with Alendronate] inhibits the reaction [Methylprednisolone results in decreased phosphate ion homeostasis], in Serum (PMID 30291735)
- [Nebivolol co-treated with Alendronate] inhibits the reaction [[Methylprednisolone results in decreased phosphate ion homeostasis] which results in decreased abundance of Phosphorus], in Serum (PMID 30291735)
- echinacoside inhibits the reaction [Methylprednisolone results in increased positive regulation of apoptotic process], in Femur Head (PMID 38336255)
- Methylprednisolone results in increased positive regulation of apoptotic process, in Femur Head (PMID 38336255)
- [Verapamil results in increased positive regulation of intestinal absorption] which results in increased uptake of Methylprednisolone, in Ileum (PMID 33965372)
- Methylprednisolone inhibits the reaction [Bleomycin results in increased positive regulation of leukocyte chemotaxis], in Lung (PMID 26093215)
- Methylprednisolone inhibits the reaction [Bleomycin results in increased positive regulation of nitric oxide biosynthetic process], in Lung (PMID 26093215)
- Methylprednisolone inhibits the reaction [Bleomycin results in decreased positive regulation of superoxide dismutase activity], in Lung (PMID 26093215)
- Methylprednisolone results in increased regulation of blood pressure, in Cardiovascular System (PMID 3910304)
- [[Riluzole co-treated with Methylprednisolone] results in decreased abundance of Reactive Oxygen Species] which results in decreased response to oxidative stress, in Spinal Cord, Synaptosomes, Mitochondria (PMID 10869502)
- bisphenol A diglycidyl ether inhibits the reaction [[Methylprednisolone affects triglyceride metabolic process] which results in increased abundance of Triglycerides], in Serum (PMID 37659742)
- Methylprednisolone affects triglyceride metabolic process, in Serum (PMID 37659742)
- [Methylprednisolone affects triglyceride metabolic process] which results in increased abundance of Triglycerides, in Serum (PMID 37659742)
